Ortholog: receptor protein kinase TMK
KEGG ortholog K00924
Symbol: TMK
EC: 2.7.11.1

## Pathways
Plant hormone signal transduction (map04075)

## Functional classification
KEGG Orthology (KO) > Brite Hierarchies > Protein families: metabolism > Protein kinases
Enzymes > 2. Transferases > 2.7  Transferring phosphorus-containing groups > 2.7.11  Protein-serine/threonine kinases > 2.7.11.1  non-specific serine/threonine protein kinase
Protein kinases > Serine/threonine kinases: TKL group > IRAK family

## Genes in model organisms
Arabidopsis thaliana (thale cress): AT1G24650, TMK1, AT2G01820, AT3G23750
Oryza sativa japonica (Japanese rice): 112938258, 4333912, 4337467, 4350438

## Cross-references
TC: 1.A.87.2

## References
Chang C et al. The TMK1 gene from Arabidopsis codes for a protein with structural and biochemical characteristics of a receptor protein kinase. Plant Cell 4:1263-71 (1992) PMID:1332795
Dai N et al. The TMK subfamily of receptor-like kinases in Arabidopsis display an essential role in growth and a reduced sensitivity to auxin. PLoS One 8:e60990 (2013) doi:10.1371/journal.pone.0060990
